KCTD12
Organism: Homo sapiens
Protein name: BTB/POZ domain-containing protein KCTD12

Ligands in cell-cell communication lists:
1. gamma-Aminobutyric acid: listed by MEBOCOST; metabolite channel